RNU4-2 (Homo sapiens): relations recorded in Comparative Toxicogenomics Database

RNU4-2 is affected by 5-aza-2'-deoxycytidine [PMID 23300844]; bisphenol A [PMID 32387340]; cisplatin [PMID 23300844]; doxorubicin [PMID 29803840]; picene [PMID 32251684]; potassium chromate [PMID 22714537]; temozolomide [PMID 31758290].